# DvMF_2930 regulon

Organism: Desulfovibrio vulgaris str. Miyazaki F
Source: RegPrecise 3
Regulator type: Transcription factor
Size: 2 genes in 2 operons
Method: comparative genomics reconstruction; positions are relative to the first gene's start codon

Regulated operons:
Operon DvMF_2925
  Site: TCGGGCATTGACGATGCAACG at -54 (score 5.6)
  DvMF_2925: 5-carboxymethyl-2-hydroxymuconate delta-isomerase( EC:5.3.3.10 )
Operon DvMF_2930
  Site: TTTTGCATTCTGCATGCAAAA at -59 (score 6.3)
  DvMF_2930: transcriptional regulator, GntR family

Regulator family: GntR/Others
Regulator locus tag: DvMF_2930
Regulog: DvMF_2930 - Desulfovibrionales
